(6-4) photoproduct (in DNA) (cpd23042) in ModelSEED biochemistry

formula C18H18N4O18P3R4, charge -3; SMILES *OP(=O)([O-])OC[C@H]1O[C@@H]2C[C@@H]1OP(=O)([O-])OC[C@H]1O[C@H](C[C@@H]1OP(=O)([O-])O*)n1cc(*)c(nc1=O)[C@@H]1N2C(=O)NC(=O)[C@]1(*)O

Synonyms: CPD-11657; a (6-4) photoproduct (in DNA); a pyrimidine (6-4) pyrimidone photoproduct; a pyrimidine-pyrimidone (6-4) photoproduct

MetaCyc CPD-11657

Consumed in:
- (6-4) photoproduct (in DNA) <=> DNA-Adjacent-Pyrimidines (rxn21110, EC 4.1.99.13)
- hn + (6-4) photoproduct (in DNA) <=> DNA-Adjacent-Pyrimidines (rxn41033, EC 4.1.99.13)